Organism: Homo sapiens
Source: HPA subcellular, main location

Members (3):
- CTTNBP2, IGFN1, PPAT

Category: Midbody ring